Nkx2-6 (MGI:MGI:97351)
Organism: Mus musculus
Type: Gene Ontology causal activity model

Annotated activities:
- Nkx2-6 acts causally upstream of or within cell differentiation (occurs in pharynx epithelium; results in acquisition of features of epithelial cell) [genetic interaction: PMID 11390666]
- Nkx2-6 acts causally upstream of or within negative regulation of apoptotic process [genetic interaction: PMID 11390666]
- Nkx2-6 acts causally upstream of or within positive regulation of cell population proliferation [genetic interaction: PMID 11390666]
- Nkx2-6 acts causally upstream of or within heart development (results in development of heart) [genetic interaction: PMID 11390666]
- Nkx2-6 acts causally upstream of or within pharyngeal system development (results in development of pharynx epithelium) [genetic interaction: PMID 11390666]